KRT20 (Homo sapiens): relations recorded in Comparative Toxicogenomics Database
This database curates links between chemicals and genes. Its gene-to-gene pairs are inferred by rule, often only because both genes are linked to the same chemical, so the cited papers may not show a direct effect.

KRT20 has its expression controlled by CDX2 [PMID 18845559]; EGF [PMID 24758408]; MAPK14 [PMID 21829520]; TGFB1 [PMID 21829520].
KRT20 has its state changed by AQP7 [PMID 11972053, 32406909]; AQP9 [PMID 11972053, 19341753, 32406909]; AS3MT [PMID 28537708, 32406909]; CTSL [PMID 23968587, 32406909]; GSTO1 [PMID 16930657, 32406909]; PNP [PMID 12928150, 19248796, 32406909]; SLCO1B1 [PMID 16479312, 32406909].
KRT20 is affected by 17beta-estradiol [PMID 24758408]; 2,3,7,8-tetrachlorodibenzodioxine [PMID 19770486, 22903824, 26854739]; 5-aza-2'-deoxycytidine [PMID 18845559]; Arsenic [PMID 36861143]; CGP 52608 [PMID 28238834]; Glucose [PMID 21829520]; N-Nitrosopyrrolidine [PMID 32234424]; O-methyleugenol [PMID 32234424]; Resveratrol [PMID 16849586]; aflatoxin B1 [PMID 19770486, 22100608, 25378103, 33354967]; arsenite(3-) [PMID 32406909]; benzo[a]pyrene [PMID 27901495, 32234424]; cyclosporin A [PMID 27989131]; hydrogen peroxide [PMID 20044591]; quercetin [PMID 15309432]; silicon dioxide [PMID 25895662]; valproic acid [PMID 29154799].
KRT20 is in a complex with G3BP1; RORA.